# queA

Organism: Escherichia coli K-12 MG1655
Source: RegulonDB 14.5
Location: 425011-426081, forward strand
Promoter sequences: the transcription start is the capital letter

Genes in order:
1. queA (b0405): tRNA preQ134 S-adenosylmethionine ribosyltransferase-isomerase

Transcription units:
- queA, from promoter queAp, start -26 from queA, sequence tattctatccaaaagggggtaaaggttgcagggagagcgccccggcactagactacccgcCtcttattttagtctgagtca; activated by Fis; repressed by ppGpp. Unrated evidence.
